Main synthesis pathway of n-3 long-chain PUFA-derived lipid mediators
N-3 Polyunsaturated Fatty Acids and the Resolution of Neuroinflammation. Corinne Joffre, et al. Front Pharmacol. 2019;10:1022. PMC6755339, Figure 2

Main synthesis pathway of n-3 long-chain PUFA-derived lipid mediators. ALX/FpR2, lipoxin A4 receptor/formyl peptide receptor 2; BLT1, Leukotriene B4 receptor 1; ChemR23, chemokine-like receptor 1; COX-2, cyclooxygenase-2; CYP450, monoxygenases cytochrome P450; DHA, docosahexaenoic acid; EPA, eicosapentaenoic acid; GPR, G protein-coupled receptor; HDHA, hydroxy-docosahexaenoic acid; HEPE, hydroxy-eicosapentaenoic acid; HpDHA, hydroperoxyl-docosahexaenoic acid; HpEPE, hydroperoxy-eicosapentaenoic acid; LOX, lipoxygenases; PLA2, phospholipase A2.

Candidate Homo sapiens genes, from OCR of the figure and alias matching: GPR37, FPR2, GPR32
